cangrelor
Mus musculus, Comparative Toxicogenomics Database, MeSH C117446

Interactions in context:
- cangrelor inhibits the reaction [Uridine Diphosphate results in increased activity of GPR17 protein] (PMID 18974869)
